Circadian clocks by cellular and physiological conditions through PTM mechanisms
Post‐Translational Modifications in Animal Circadian Clocks. Xianhui Liu, et al. Adv Sci (Weinh). 2026 Mar;13(16). PMC13042505, F11

Regulation of circadian clocks by cellular and physiological conditions through PTM mechanisms. The circadian clock responds to a wide range of cellular and physiological cues, including serum shock, osmotic stress, inflammation, aging, and oxidative stress, through diverse PTM‐mediated signaling pathways. Created with Biorender.com

Automatic matches of the figure's words to Homo sapiens gene names (unchecked): CLOCK, BMAL1, SIRT1
